Secondary metabolite biosynthesis in Pseudogymnoascus sp. (strain VKM F-3775)

Class: Secondary metabolite biosynthesis

Member: Atrochrysone carboxylic acid decarboxylase, gene V491_00706, UniProt P0DY62, EC 4.1.1.-
  (3R)-atrochrysone 2-carboxylate + H(+) => (3R)-atrochrysone + CO2 [RHEA:64264] PMID:31028901
  Function: Atrochrysone carboxylic acid decarboxylase; part of the gene cluster that mediates the biosynthesis of anthraquinones, compounds noted for their medicinal applications as antiviral, laxative, anti-inflammatory, immunosuppressive and antitumor agents (PubMed:31028901). Within the pathway, the atrochrysone carboxylic acid decarboxylase is responsible for the decarboxylation of atrochrysone carboxylic acid to yield atrochrysone (PubMed:31028901).
  Evidence for the pathway: experimental (PMID:31028901)
